Reaction class: C2b-C2b:*-*:C2b+C2c-C2b+C2c; C2c-C2c:*-*:C1a+C2b+C5a-C1a+C2b+C5a; C2y-C8y:O1a+*-*+N1b:C2y+C5x-C8y+C8y; C5x-C8y:*-*:C2y+C8y+O5x-C8y+C8y+O1a; C5x-C8y:*-*:C2y+C8y+O5x-C8y+C8y+O1a; N1a-N1b:*-C8y:C5a-C5a
KEGG reaction class RC03585 (atom-type changes at the reaction centre, the different atoms and the matched atoms)

Substrate-product pairs
* Rifampicin / 2-Hydroxy-2,27-secorifampicin

Reactions
* Rifampicin + NADH + Oxygen + H+ <=> 2-Hydroxy-2,27-secorifampicin + NAD+ + H2O (R11151)
* Rifampicin + NADPH + Oxygen + H+ <=> 2-Hydroxy-2,27-secorifampicin + NADP+ + H2O (R11152)

Orthologs
* rifampicin monooxygenase [EC:1.14.13.211] (K21267)
